Diagnostic flow chart from the ICA group
CT Angiography in Patients Referred for Invasive Coronary Angiography: A Single Large-Volume Tertiary Center Experience. Migena Disha, et al. J Clin Med. 2025 Sep;14(17). PMC12428903, F4

Diagnostic flow chart from the ICA group. Diagnostic pathway of patients in the invasive coronary angiography (ICA) group. All 70 patients underwent ICA as the initial diagnostic approach. Coronary artery disease (CAD) was confirmed in 39 patients, leading to percutaneous coronary intervention (PCI) in 19 patients and coronary artery bypass grafting (CABG) in 6 patients. No significant CAD was found in 31 patients
